Automatic matches of the figure's words to Homo sapiens gene names (unchecked): ATM, ATR, MDM2, PLK1, BORA, CDK1, MYT1, WEE1

Caption: G2/M transition and G2/M checkpoint induction. Entry into mitosis is triggered by an active CyclinB1/Cdk1 complex. The activity of the CyclinB1/Cdk1 complex is tightly regulated by opposing feedback loops (indicated in green)—one involving the kinases, Myt1 and Wee1, and the other the phosphatase Cdc25, the first phosphorylating and inhibiting CyclinB1/Cdk1 and the latter removing these phosphorylations. Plk1 is involved in both feedback loops. After DNA damage induction, two ATM-dependent checkpoint pathways are activated (indicated in blue). The checkpoint kinases, Chk1/Chk2, target Cdc25 for nuclear export leading to the accumulation of the inactive CyclinB1/Cdk1 complex. Further inhibition of CyclinB1/Cdk1 takes place through a slowly activated p53-dependent pathway. The lack of activated CyclinB1/Cdk1 interrupts the feedback loops (dotted lines), resulting in G2 arrest. (See colour version of this figure online at www.informahealthcare.com/bmg)
Paper: Understanding the limitations of radiation-induced cell cycle checkpoints. Dorothee Deckbar, et al. Crit Rev Biochem Mol Biol. 2011 Aug;46(4):271-283. PMC3171706, F3
Pathway figure: G2/M transition and G2/M checkpoint induction
